thiol sulfotransferase
EC 2.8.2.16
Class: Transferases > Transferring sulfur-containing groups > Sulfotransferases
Systematic name: 3'-phosphoadenylyl-sulfate:thiol S-sulfonotransferase
Also called: phosphoadenylylsulfate-thiol sulfotransferase; PAPS sulfotransferase; adenosine 3'-phosphate 5'-sulphatophosphate sulfotransferase; 3'-phosphoadenylyl-sulfate:thiol S-sulfotransferase

## Reaction
- 3'-phosphoadenylyl sulfate + a thiol = adenosine 3',5'-bisphosphate + an S-alkyl thiosulfate

## Reactions in KEGG
- 3'-Phosphoadenylyl sulfate + Thiol <=> Adenosine 3',5'-bisphosphate + S-Alkyl thiosulfate (R01236)

## Substrates
- 3'-phosphoadenylyl sulfate; thiol

## Products
- adenosine 3',5'-bisphosphate; S-alkyl thiosulfate

## Comment
- Also acts on dithiols; substrates include glutathione, dithioerythritol and 2,3-bis(sulfanyl)propan-1-ol.

## History
- EC 2.8.2.16 created 1984

## References
- Schmidt A. The adenosine-5'-phosphosulfate sulfotransferase from spinach (Spinacea oleracea  L.). Stabilization, partial purification, and properties. Planta 130:257-63 (1976) PMID:24424637
- Schmidt A and Christen U. A PAPS-dependent sulfotransferase in Cyanophora paradoxa inhibited by 5'-AMP, 5'-ADP and APS. Z Naturforsch C: Biosci 34:222-228 (1979)
- Tsang M. L.-S. and Schiff, J.A. Studies of sulfate utilization by algae. 17. Reactions of the adenosine 5'-phosphosulfate (APS) sulfotransferase from Chlorella and studies of model reactions which explain the diversity of side products with thiols. Plant Cell Physiol 17:1209-1220 (1976)
